MLLT6 (myeloid/lymphoid or mixed-lineage leukemia (trithorax homolog, Drosophila); translocated to, 6)
Signalling relations curated in SPIKE. Organism: Homo sapiens.

Interacts with: MED15 (IP) [PMID 16189514, 16713569]; UBQLN4 (IP) [PMID 16713569]; CEBPG (IP) [PMID 16189514, 16713569]